(4Z)-tetradecenoyl-CoA + oxidized [electron-transfer flavoprotein] + H(+) = (2E,4Z)-tetradecadienoyl-CoA + reduced [electron-transfer flavoprotein]
Rhea reaction RHEA:83159

Left side:
- (4Z)-tetradecenoyl-CoA [(4Z)-tetradecenoyl-CoA(4−)]: CHEBI:232764; formula C35H56N7O17P3S, charge -4; SMILES CCCCCCCCC/C=C\CCC(=O)SCCNC(=O)CCNC(=O)[C@H](O)C(C)(C)COP(=O)([O-])OP(=O)([O-])OC[C@H]1O[C@@H](n2cnc3c(N)ncnc32)[C@H](O)[C@@H]1OP(=O)([O-])[O-]
- oxidized [electron-transfer flavoprotein]: GENERIC:10685; reactive part FAD (CHEBI:57692)
- H(+) [hydron]: CHEBI:15378; formula H, charge 1; SMILES [H+]
Right side:
- (2E,4Z)-tetradecadienoyl-CoA [(2E,4Z)-tetradecadienoyl-CoA(4−)]: CHEBI:232765; formula C35H54N7O17P3S, charge -4; SMILES CCCCCCCCC/C=C\C=C\C(=O)SCCNC(=O)CCNC(=O)[C@H](O)C(C)(C)COP(=O)([O-])OP(=O)([O-])OC[C@H]1O[C@@H](n2cnc3c(N)ncnc32)[C@H](O)[C@@H]1OP(=O)([O-])[O-]
- reduced [electron-transfer flavoprotein]: GENERIC:10686; reactive part FADH2 (CHEBI:58307)
Reaction SMILES (left to right): CCCCCCCCC/C=C\CCC(=O)SCCNC(=O)CCNC(=O)[C@H](O)C(C)(C)COP(=O)([O-])OP(=O)([O-])OC[C@H]1O[C@@H](N2C=NC3=C2N=CN=C3N)[C@H](O)[C@@H]1OP(=O)([O-])[O-].CC1=CC2=C(C=C1C)N(C[C@H](O)[C@H](O)[C@H](O)COP(=O)([O-])OP(=O)([O-])OC[C@H]1O[C@@H](N3C=NC4=C3N=CN=C4N)[C@H](O)[C@@H]1O)C1=NC(=O)[N-]C(=O)C1=N2.[H+]>>CCCCCCCCC/C=C\C=C\C(=O)SCCNC(=O)CCNC(=O)[C@H](O)C(C)(C)COP(=O)([O-])OP(=O)([O-])OC[C@H]1O[C@@H](N2C=NC3=C2N=CN=C3N)[C@H](O)[C@@H]1OP(=O)([O-])[O-].CC1=CC2=C(C=C1C)N(C[C@H](O)[C@H](O)[C@H](O)COP(=O)([O-])OP(=O)([O-])OC[C@H]1O[C@@H](N3C=NC4=C3N=CN=C4N)[C@H](O)[C@@H]1O)C1=C(N2)C(=O)NC(=O)N1
Status: preliminary, chemically balanced.
Gene Ontology function: GO:0004466 long-chain fatty acyl-CoA dehydrogenase activity
Comment: Inferred from experimental evidence in parent RHEA:17721.
Specific form of: a long-chain 2,3-saturated fatty acyl-CoA + oxidized [electron-transfer flavoprotein] + H(+) = a long-chain (2E)-enoyl-CoA + reduced [electron-transfer flavoprotein] (RHEA:17721)

Enzymes curated in Swiss-Prot (13 proteins, 6 organisms):
- Bos taurus (Bovine): ACADVL, Very long-chain specific acyl-CoA dehydrogenase, mitochondrial (P48818; physiological direction left-to-right; by similarity)
- Homo sapiens (Human): ACADL, Long-chain specific acyl-CoA dehydrogenase, mitochondrial (P28330; physiological direction left-to-right; curator inference; PMID:17564966); ACADVL, Very long-chain acyl-CoA dehydrogenase, mitochondrial (P49748; physiological direction left-to-right; curator inference; PMID:17564966); ACAD9, Complex I assembly factor ACAD9, mitochondrial (Q9H845; physiological direction left-to-right; curator inference; PMID:16020546, PMID:17564966)
- Macaca fascicularis (Crab-eating macaque) (Cynomolgus monkey): ACADL, Long-chain specific acyl-CoA dehydrogenase, mitochondrial (Q60HI0; physiological direction left-to-right; by similarity); ACADVL, Very long-chain specific acyl-CoA dehydrogenase, mitochondrial (Q8HXY7; physiological direction left-to-right; by similarity)
- Mus musculus (Mouse): Acadvl, Very long-chain specific acyl-CoA dehydrogenase, mitochondrial (P50544; physiological direction left-to-right; by similarity); Acadl, Long-chain specific acyl-CoA dehydrogenase, mitochondrial (P51174; physiological direction left-to-right; by similarity); Acad9, Complex I assembly factor ACAD9, mitochondrial (Q8JZN5; physiological direction left-to-right; by similarity)
- Rattus norvegicus (Rat): Acad9, Complex I assembly factor ACAD9, mitochondrial (B1WC61; physiological direction left-to-right; by similarity); Acadl, Long-chain specific acyl-CoA dehydrogenase, mitochondrial (P15650; physiological direction left-to-right; by similarity); Acadvl, Very long-chain specific acyl-CoA dehydrogenase, mitochondrial (P45953; physiological direction left-to-right; by similarity)
- Sus scrofa (Pig): ACADL, Long-chain specific acyl-CoA dehydrogenase, mitochondrial (P79274; physiological direction left-to-right; by similarity)

Literature: PMID:26474213
